Possible Homo sapiens genes, matched automatically to the figure's text: TLR4, MYD88, MT-CO2, IL16, TIRAP

Caption: When LPS binds to TLR4 in the cell membrane, the resulting complex can lead to the activation of adaptor proteins including MyD88 and TIR-domain-containing adapter-inducing interferon-β (TRIF). NF-κB is phosphorylated and translocated into the nucleus by adaptor proteins. MyD88 and TRIF phosphorylate members of the MAPK pathway, and the MAPK family protein translocates transcription factors related to the inflammatory response into the nucleus. These translocated factors upregulate the expression of proinflammatory cytokines and COX-2. However, EPS could inhibit the LPS-induced inflammatory response by downregulating TLR4. EPS also repressed the expression of iNOS, which led to oxidative stress by upregulating the NRF2/HO-1 pathways. Nevertheless, more research is required to elucidate how EPS regulates the expression of TLR4.
Paper: Exopolysaccharide Isolated from Lactobacillus plantarum L-14 Has Anti-Inflammatory Effects via the Toll-Like Receptor 4 Pathway in LPS-Induced RAW 264.7 Cells. Mijin Kwon, et al. Int J Mol Sci. 2020 Dec;21(23):9283. PMC7730553, F8
Pathway figure: When LPS binds to TLR4 in the cell membrane, the resulting complex can lead to the activation of adaptor proteins including MyD88 and TIR-domain-containing adapter-inducing interferonB (TRIF)
